Pathway: coenzyme A biosynthesis
Organism: Aeropyrum pernix (strain ATCC 700893 / DSM 11879 / JCM 9820 / NBRC 100138 / K1)

Class: Cofactor biosynthesis

Member: GTP-dependent dephospho-CoA kinase, gene APE_0256, UniProt Q9YFJ2, EC 2.7.1.237
  3'-dephospho-CoA + GTP = GDP + CoA + H(+) [RHEA:61156]
  Function: Catalyzes the GTP-dependent phosphorylation of the 3'-hydroxyl group of dephosphocoenzyme A to form coenzyme A (CoA).
  Evidence for the pathway: by sequence model
Member: 3-methyl-2-oxobutanoate hydroxymethyltransferase, gene panB (APE_0676), UniProt Q9YE97, EC 2.1.2.11
  (6R)-5,10-methylene-5,6,7,8-tetrahydrofolate + 3-methyl-2-oxobutanoate + H2O = 2-dehydropantoate + (6S)-5,6,7,8-tetrahydrofolate [RHEA:11824]
  Cofactors: Mg(2+)
  Location: Cytoplasm
  Function: Catalyzes the reversible reaction in which hydroxymethyl group from 5,10-methylenetetrahydrofolate is transferred onto alpha-ketoisovalerate to form ketopantoate.
  Evidence for the pathway: by sequence model
